STEAP4 (STEAP family member 4)
Signalling relations curated in SPIKE. Organism: Homo sapiens.

Upstream: AR activates (+) STEAP4 by transcription regulation [Korkmaz 2005, PMID 15897894]